Cefuroxime
Mus musculus, Comparative Toxicogenomics Database, MeSH D002444

Cefuroxime results in decreased activity of protein:
- Nfe2l2, Nr1i3, Ppara (PMID 30203046)
